Pathway figure: Phosphoinositide signaling and its regulation by phosphatases
Paper: Role of Inositol Poly-Phosphatases and Their Targets in T Cell Biology. Neetu Srivastava, et al. Front Immunol. 2013;4:288. PMC3779868, F1
Candidate Homo sapiens genes, from OCR of the figure and alias matching: PTEN, INPP4A, INPP4B, PI3, PDK1, ITK, RASGRP1

Caption: Phosphoinositide signaling and its regulation by phosphatases. PI3K converts PI(4,5)P2 to a key secondary messenger PI(3,4,5)P3. Phosphatases like PTEN and SHIP1/2 regulate cellular levels of PI(3,4,5)P3 by hydrolyzing it to PI(4,5)P2 and PI (3,4)P2 respectively. PLCγ converts PI(4,5)P2 to IP3 and DAG. IP3 a soluble inositol phosphate is required for Ca2+ mobilization while DAG can activate the Ras-Raf-ERK1/2 pathway. IP3 3-Kinases convert IP3 to IP4, another important soluble inositol poly-phosphate that either positively or negatively regulates the binding of PI(3,4,5)P3 to PH-domain containing proteins. The SHIP1/2 product PI(3,4)P2 is hydrolyzed by INPP4A/B into PI(3)P by removal of the phosphate at the 4-position of the inositol ring. PI(3,4,5)P3 and/or PI(3,4)P2 enable recruitment to the plasma membrane of several PH-domain containing proteins including PDK1, AKT, BTK, ITK, and thus regulate pivotal cellular processes including activation, proliferation, and survival. PH-domain containing adaptor proteins (GABs, SKAPs, Bam32, and TAPP) can also bind to phosphoinositides and regulate cell signaling (indicated as green boxes). AKT, Protein Kinase B; PDK1, phosphoinositide-dependent kinase-1, PLCγ phospholipase Cγ; ITK, IL-2-inducible T cell kinase) and BTK, Bruton agammaglobulinemia tyrosine kinase.
